MNXR112835: R09411

Reaction: Aflatoxin B1 diol = Aflatoxin B1 dialdehyde
Mass and charge balanced.
Compounds:
- Aflatoxin B1 diol (MNXM164503; chebi:82580), C17H14O8, charge 0, SMILES COC1=C2C3=C(C(=O)CC3)C(=O)OC2=C2C(=C1)O[C@H]1O[C@@H](O)[C@H](O)[C@@H]21
- Aflatoxin B1 dialdehyde (MNXM735521; keggC:C19589), C17H14O8, charge 0, SMILES COC1=C2C3=C(C(=O)CC3)C(=O)OC2=C([C@@H](C=O)[C@@H](O)C=O)C(O)=C1

The same reaction in each source database:
- KEGG R09411: Aflatoxin B1 diol <=> Aflatoxin B1 dialdehyde
- ModelSEED rxn16248 (R09411): Aflatoxin B1 diol = Aflatoxin B1 dialdehyde
